LiuR regulon
Hahella chejuensis KCTC 2396, RegPrecise 3

Biological process: Branched-chain amino acid degradation
Regulator family: MerR
Regulator locus tag: HCH_03942
Regulog: LiuR - Oceanospirillales/Alteromonadales
Regulator type: Transcription factor
Regulation mode: repressor
Size: 4 genes in 2 operons
Method: comparative genomics reconstruction; positions are relative to the first gene's start codon

Regulated operons:
Operon bkdA1-bkdA2-bkdB
  Sites: GCTGACGTTTACGTCAAC at -129 (score 5.3); GTTTACGTCAACGTCACT at -123 (score 4.9)
  bkdA1 (HCH_03687): Branched-chain alpha-keto acid dehydrogenase, E1 component, alpha subunit (EC 1.2.4.4)
  bkdA2 (HCH_03686): Branched-chain alpha-keto acid dehydrogenase, E1 component, beta subunit (EC 1.2.4.4)
  bkdB (HCH_03685): Dihydrolipoamide acyltransferase component of branched-chain alpa-keto acid dehydrogenase complex (EC 2.3.1.168)
Operon liuR
  Sites: TATAACGTTGACGTAAAC at -64 (score 4.9); GTTGACGTAAACGTAAAC at -58 (score 6)
  liuR (HCH_03942): Predicted transcriptional regulator LiuR of leucine degradation pathway, MerR family
